MNXR105447: EC:3.1.1.13

Reaction: (9Z)-octadecenoate + H(+) + cholesterol = cholesteryl (9Z-octadecenoate) + H2O
Mass and charge balanced.
EC numbers: 3.1.1.13 (sterol esterase)

The same reaction in each source database:
- BiGG r1177 (EC:3.1.1.13): H+ + Chsterol c + Octadecenoate (n-C18:1) = H2O H2O + Cholesterol-ester-ol
- BiGG r1178 (EC:3.1.1.13): Chsterol c + H+ + Octadecenoate (n-C18:1) = H2O H2O + Cholesterol-ester-ol
- Rhea 33875: cholesteryl (9Z-octadecenoate) + H2O = cholesterol + (9Z)-octadecenoate + H(+)
